Family 8.A.268 (TC 8.A.268)
===========================

Transporter Classification Database family. Class 8: Accessory Factors Involved in Transport; subclass 8.A: Auxiliary transport proteins. 3 transport systems.

8.A.268.1.1  
  Protein: NP_726606.1

8.A.268.1.2  
  Protein: XP_023724045.1

8.A.268.1.3  
  Protein: KNC22126.1